Hydrogel Environment Supports Cell Culture Expansion of a Grade IV Astrocytoma
Hydrogel Environment Supports Cell Culture Expansion of a Grade IV Astrocytoma. Manasi P. Jogalekar, et al. Neurochem Res. 2017 Sep;42(9):2610-2624. PMC6217807, Fig. 6

HADb genes for PSIDs with a ‘Present’ call in GEO DataSet GSM886923 were involved in glioma signaling pathways (P value < 0.05)

Text mining of the figure suggests these Homo sapiens genes: DAO, EGFR, SHE, MTOR, PTEN, MDM2, OLA1, CDK6, CDK4
